Gluconeogenesis in Staphylococcus aureus (strain JH1)

Class: Carbohydrate biosynthesis

Member: Fructose-1,6-bisphosphatase class 3, gene fbp (SaurJH1_2591), UniProt A6U4P6, EC 3.1.3.11
  beta-D-fructose 1,6-bisphosphate + H2O = beta-D-fructose 6-phosphate + phosphate [RHEA:11064]
  Cofactors: Mn(2+)
  Evidence for the pathway: by sequence model
Member: Phosphoenolpyruvate carboxykinase (ATP), gene pckA (SaurJH1_1878), UniProt A6U2Q2, EC 4.1.1.49
  oxaloacetate + ATP = phosphoenolpyruvate + ADP + CO2 [RHEA:18617]
  Cofactors: Mn(2+)
  Location: Cytoplasm
  Evidence for the pathway: by sequence model
Member: Triosephosphate isomerase, gene tpiA (SaurJH1_0815), UniProt A6TZQ3, EC 5.3.1.1
  D-glyceraldehyde 3-phosphate = dihydroxyacetone phosphate [RHEA:18585]
  Location: Cytoplasm
  Function: Involved in the gluconeogenesis. Catalyzes stereospecifically the conversion of dihydroxyacetone phosphate (DHAP) to D-glyceraldehyde-3-phosphate (G3P).
  Evidence for the pathway: by sequence model
